Regulatory module: Module M25.16: protoporphyrinogen IX biosynthetic process
Species: Bacillus subtilis subsp. subtilis str. 168
Database: Abasy Atlas
Enriched processes: protoporphyrinogen IX biosynthetic process (GO:0006782, q = 7.0e-09)
Method: natural decomposition of the regulatory network into locally independent modules

Genes:
- ahpC: alkyl hydroperoxide reductase subunit C
- ahpF: NADH dehydrogenase
- hemA: glutamyl-tRNA reductase
- hemB: delta-aminolevulinic acid dehydratase
- hemC: porphobilinogen deaminase
- hemD: hypothetical protein
- hemL: glutamate-1-semialdehyde 2,1-aminomutase
- hemX: protein HemX
- katA: vegetative catalase
- mrgA: metalloregulation DNA-binding stress protein
- perR: peroxide operon regulator
- yjbC: acetyltransferase YjbC
- zosA: zinc-transporting ATPase
